Signaling pathway model for taurocholate-accelerated canalicular network formation
Bile acid stimulates hepatocyte polarization through a cAMP-Epac-MEK-LKB1-AMPK pathway. Dong Fu, et al. Proc Natl Acad Sci U S A. 2011 Jan 25;108(4):1403-1408. PMC3029747, Fig. 6

Possible Homo sapiens genes, matched automatically to the figure's text: PRKAG1, PRKAB1, STK11, PRKAB2, PRKAG2, PRKAG3, PRKAA2, MAPK3, PRKAA1, MAPK1
